A drug

Properties
* Formula: (C12H16N2O3)2. Ca
* Exact mass: 512.1948
* Mol weight: 512.61

Efficacy
* Sedative-hypnotic

Class
* Neuropsychiatric agent
* DG01837  Barbiturate sedative-hypnotics

The drug described above: Cyclobarbital calcium (BAN)
KEGG drug D07757
Also called: Phanodorn calcium (TN)

Classification
* Anatomical Therapeutic Chemical (ATC) classification > N NERVOUS SYSTEM > N05 PSYCHOLEPTICS > N05C HYPNOTICS AND SEDATIVES > N05CA Barbiturates, plain > N05CA10 Cyclobarbital
* Drug groups > Neuropsychiatric agent > DG01837  Barbiturate sedative-hypnotics > DG00918  Cyclobarbital

Comment
* Barbiturates
* ATC code: N05CA10
* Chemical structure group: DG00918

Cross-references
* CAS: 143-76-0
* PubChem: 51092049
* LigandBox: D07757
* J-GLOBAL: J252.971H
